jag2b (ZFIN:ZDB-GENE-011128-3)
Organism: Danio rerio
Type: Gene Ontology causal activity model

Annotated activities:
- jag2b acts causally upstream of or within Notch signaling pathway [PMID 15830385]
- jag2b acts causally upstream of or within pronephros development [PMID 17287248]
- jag2b acts causally upstream of or within pancreas development [PMID 15963491]
- jag2b acts causally upstream of or within intrahepatic bile duct development [PMID 28974684]
- jag2b acts causally upstream of or within spinal cord motor neuron differentiation [PMID 17389390]
- jag2b acts causally upstream of or within liver development [PMID 15509774]
- jag2b acts causally upstream of or within exocrine pancreas development [PMID 28974684]
- jag2b acts causally upstream of or within ventral spinal cord interneuron differentiation [PMID 17389390]
Other statements:
- jag2b (located in membrane) [PMID 15830385]